# Fructose-bisphosphate aldolase (gene ALDOB, UniProt A5PK73, BMDBP00533)

Organism: Bos taurus
Type: enzyme
General function: Carbohydrate transport and metabolism

## Associated metabolites
Fructose 1,6-bisphosphate; D-Glyceraldehyde 3-phosphate; Dihydroxyacetone phosphate

## Pathways
Carbohydrate degradation; D-glyceraldehyde 3-phosphate and glycerone phosphate from D-glucose: step 4/4; Glycolysis (SMP0087222)